# type 2 diabetes

Organism: Homo sapiens
Source: PhosphoSitePlus disease-associated sites

Proteins with increased modification (7):
- ATP5F1B (ATP synthase F1 subunit beta): T213-p increased (22% increase in patients with type II diabetes; 37% increase in obese non-diabetic patients); Y361-p increased (32% increase in obese non-diabetic patients and patients with type II diabetes); PMID 20012595
- PRKAA1 (protein kinase AMP-activated catalytic subunit alpha 1): T183-p increased; PMID 20938636
- RPS6KB1 (ribosomal protein S6 kinase B1): T412-p increased; PMID 17709744
- MAPK1 (mitogen-activated protein kinase 1): T185-p increased; Y187-p increased; PMID 12765939
- MAPT (microtubule associated protein tau): S422-p increased; S202-p increased; S404-p increased; S262-p increased; T217-p increased; S199-p increased; S396-p increased; T181-p increased; PMID 19659459
- MAPK3 (mitogen-activated protein kinase 3): T202-p increased; Y204-p increased; PMID 12765939
- IRS1 (insulin receptor substrate 1): S636-p increased; S1101-p increased; PMID 12765939, 17709744

Proteins with decreased modification (3):
- AKT1 (AKT serine/threonine kinase 1): T308-p decreased (insulin-stimulated phosphorylation); T308-p decreased; PMID 20938636, 15919790
- GSK3B (glycogen synthase kinase 3 beta): S9-p decreased; PMID 15033922
- TBC1D4 (TBC1 domain family member 4): S588-p decreased; S318-p decreased; S751-p decreased; PMID 20938636

Proteins with other changes (1):
- GYS1 (glycogen synthase 1): S8-p ; S641-p ; S645-p ; S11-p ; PMID 17698598
